torcetrapib
Rattus norvegicus, Comparative Toxicogenomics Database, MeSH C483909

Torcetrapib results in decreased expression of mRNA:
- Nos3 (PMID 21920972)

Torcetrapib results in decreased expression of protein:
- Nos3 (PMID 21920972)

Interactions in context:
- torcetrapib affects the expression of and affects the activity of EDN1 protein (PMID 21920972)
